CTIF (Homo sapiens): relations recorded in Comparative Toxicogenomics Database
Gene-to-gene relations here were derived automatically, often by joining two papers through a shared chemical. They need not mean that one gene acts on the other.

CTIF has its expression controlled by PPARA [PMID 19710929]; TGFB1 [PMID 30165855].
CTIF is affected by (-)-epigallocatechin 3-gallate [PMID 22079256]; 17beta-estradiol [PMID 22574217, 30165855]; Aflatoxin B2 alpha [PMID 30157460]; aflatoxin B1 [PMID 21641981, 22100608, 30157460]; all-trans-retinoic acid [PMID 15498508]; aristolochic acid A [PMID 33212167]; benzo[a]pyrene [PMID 20064835, 26238291, 27901495, 30157460]; benzo[a]pyrene diol epoxide I [PMID 26238291]; benzo[e]pyrene [PMID 30157460]; bisphenol A [PMID 31601247]; cisplatin [PMID 27392435, 27594783]; doxorubicin [PMID 29803840]; methapyrilene [PMID 30157460]; nickel atom [PMID 25583101]; pirinixic acid [PMID 19710929]; potassium chromate [PMID 22079256]; ribonucleotide; sunitinib [PMID 31533062]; tamibarotene [PMID 15498508]; temozolomide [PMID 31758290]; valproic acid [PMID 21427059, 28001369]; vorinostat [PMID 27188386].